Automatic matches of the figure's words to Homo sapiens gene names (unchecked): SYK, GC, MT-CO1, STIM1, ORAI1

Caption: (A) The six agonists used in this study (ADP, convulxin, U46619, thrombin, iloprost, GSNO) and their respective platelet signaling pathways, all of which converge upon intracellular calcium mobilization. (B) A two-layer, 12-node neural network architecture was employed. Agonist concentrations at a given time point were fed into the processing layers; the layers then integrated the input signal with feedback at t = 1, 2, 4, 8, 16, 32, 64 and 128 seconds to calculate [Ca2+]i at the next time point. The pairwise synergy score (Sij) was also defined as the difference in integrated calcium response to two agonists used together and integrated response to agonists used individually, normalized by the maximum synergy score in the experiment.
Paper: A Human Platelet Calcium Calculator Trained by Pairwise Agonist Scanning. Mei Yan Lee, et al. PLoS Comput Biol. 2015 Feb;11(2):e1004118. PMC4344206, F1
Pathway figure: Platelet signaling pathways
